dehydroretinal
Homo sapiens, Comparative Toxicogenomics Database, MeSH C017184

Interactions in context:
- AKR1B1 protein results in increased reduction of dehydroretinal (PMID 19014918)
- AKR1B10 protein results in increased reduction of dehydroretinal (PMID 19014918)
